Brca1 (MGI:MGI:104537)
GO-CAM causal activity model. Organism: Mus musculus.

Annotated activities:
- Brca1 has RNA binding; input Xist [sequence orthology: PMID 12419249]
- Brca1 has damaged DNA binding [direct assay: PMID 11934988]
- Brca1 acts causally upstream of or within centrosome cycle (occurs in fibroblast) [genetic interaction: PMID 15123655]
- Brca1 acts causally upstream of or within DNA damage response (occurs in stem cell of epidermis; occurs in coat hair follicle) [mutant phenotype: PMID 23271346]
- Brca1 acts causally upstream of or within mitotic G2/M transition checkpoint [mutant phenotype: PMID 15254237]
- Brca1 acts causally upstream of or within intrinsic apoptotic signaling pathway in response to DNA damage [sequence orthology: PMID 14654789]
- Brca1 acts causally upstream of or within chordate embryonic development [mutant phenotype: PMID 9171368]
- Brca1 acts causally upstream of or within random inactivation of X chromosome [genetic interaction: PMID 12419249]
Other statements:
- Brca1 (located in XY body (part of spermatocyte; existence overlaps pachytene)) [direct assay: PMID 31839538]
- Brca1 (located in condensed chromosome (part of spermatocyte; part of testis)) [direct assay: PMID 12913077]
- Brca1 (located in condensed nuclear chromosome (part of spermatocyte)) [direct assay: PMID 20551173]
- Brca1 (located in condensed nuclear chromosome) [direct assay: PMID 26490168]
- Brca1 (located in cytoplasm) [direct assay: PMID 11172592]
- Brca1 (located in lateral element) [sequence orthology: PMID 9774970]
- Brca1 (located in nucleus (part of spermatocyte; existence overlaps leptotene; existence overlaps zygotene)) [direct assay: PMID 31839538]
- Brca1 (part of protein-containing complex) [sequence orthology: PMID 16951165]
- Brca1 (part of ribonucleoprotein complex) [sequence orthology: PMID 18809582]